Candidate Homo sapiens genes, from OCR of the figure and alias matching: NET1, CA4, APC

Caption: The proteolysis of securin at the metaphase-to-anaphase transition liberates separase, which together with the other components of the FEAR pathway, triggers the partial release of Cdc14 from the RENT complex in early anaphase. Cdc14 activates the Cdc15 kinase (component of the MEN pathway) at the SPB, while Cdc5 inactivates Bfa1 of the Tem1 GAP complex, contributing to Tem1 activation. Moreover, the translocation of the daughter SPB into the bud brings the Tem1 GTPase in contact with Lte1, its putative exchange factor, which is also believed to lead to Tem1 activation. The PAK-like kinases Cla4 and Ste20 also contribute to full Tem1 activation by promoting the localization of Lte1 to the cortex. The result is the activation of MEN signalling and the initiation of a positive-feedback loop causing further release of Cdc14 from the nucleolus. Activation of MEN signalling and the concomitant release of Cdc14 in late anaphase is essential for activation of APCHct1 (APC/C activated by Hct1) and the commencement of the second phase of Clb proteolysis (the first phase of Clb proteolysis occurs as cells enter anaphase and is triggered by APCCdc20), leading to mitotic exit, and also cytokinesis. By triggering the degradation of FEAR proteins Spo12 and Cdc5, by dephosphorylating and promoting the GAP activity of Bfa1 and by causing induction of the Amn1 protein, Cdc14 itself turns on the switch that down-regulates MEN signalling and eventually leads to the re-sequestration of Cdc14 in the nucleolus. The main targets of regulation by the SCP are highlighted in the Figure.
Paper: Essential tension and constructive destruction: the spindle checkpoint and its regulatory links with mitotic exit. Agnes L. C. Tan, et al. Biochem J. 2005 Feb 15;386(Pt 1):1-13. PMC1134761, F4
Pathway figure: Essential tension and constructive destruction: the spindle checkpoint and its regulatory links with mitotic exit
